Reaction catalysed:
- hydrogenselenide + ATP + H2O = selenophosphate + AMP + phosphate + 2 H(+)
Rhea reactions: hydrogenselenide + ATP + H2O = selenophosphate + AMP + phosphate + 2 H(+) (RHEA:18737)
Cofactors recorded on its proteins: Mg(2+) (103)

Swiss-Prot proteins (103 in 99 organisms):
- Actinobacillus pleuropneumoniae serotype 5b (strain L20): selD (A3MZ45)
- Aeromonas hydrophila subsp. hydrophila (strain ATCC 7966 / DSM 30187 / BCRC 13018 / CCUG 14551 / JCM 1027 / KCTC 2358 / NCIMB 9240 / NCTC 8049): selD (A0KKE7)
- Aeromonas salmonicida (strain A449): selD (A4SMM1)
- Agathobacter rectalis (strain ATCC 33656 / DSM 3377 / JCM 17463 / KCTC 5835 / VPI 0990) (Eubacterium rectale): selD (C4ZDB0)
- Aliarcobacter butzleri (strain RM4018) (Arcobacter butzleri): selD (A8EUZ4)
- Alkaliphilus oremlandii (strain OhILAs) (Clostridium oremlandii (strain OhILAs)): selD (A8MHJ6)
- Aquifex aeolicus (strain VF5): selD (O67139)
- Bdellovibrio bacteriovorus (strain ATCC 15356 / DSM 50701 / NCIMB 9529 / HD100): selD (Q6MK42)
- Bordetella bronchiseptica (strain ATCC BAA-588 / NCTC 13252 / RB50) (Alcaligenes bronchisepticus): selD (Q7WE97)
- Bos taurus (Bovine): SEPHS1 (Q0VC82)
- Burkholderia ambifaria (strain MC40-6): selD (B1Z181)
- Burkholderia cenocepacia (strain ATCC BAA-245 / DSM 16553 / LMG 16656 / NCTC 13227 / J2315 / CF5610) (Burkholderia cepacia (strain J2315)): selD (B4EJQ7)
- Burkholderia orbicola (strain MC0-3): selD (B1K568)
- Burkholderia pseudomallei (strain K96243): selD (Q63NL2)
- Caenorhabditis elegans: seld-1 (O62461)
- Caldanaerobacter subterraneus subsp. tengcongensis (strain DSM 15242 / JCM 11007 / NBRC 100824 / MB4) (Thermoanaerobacter tengcongensis): selD (Q8R8W3)
- Campylobacter jejuni (strain RM1221): selD (Q5HSS7)
- Campylobacter jejuni subsp. jejuni serotype O:2 (strain ATCC 700819 / NCTC 11168): selD (Q9PMF9)
- Carboxydothermus hydrogenoformans (strain ATCC BAA-161 / DSM 6008 / Z-2901): selD (Q3AAF7)
- Citrifermentans bemidjiense (strain ATCC BAA-1014 / DSM 16622 / JCM 12645 / Bem) (Geobacter bemidjiensis): selD (B5EBG1)
- Clostridioides difficile (strain 630) (Peptoclostridium difficile): selD (Q182I1)
- Clostridium botulinum (strain Alaska E43 / Type E3): selD (B2V0F0)
- Clostridium botulinum (strain Eklund 17B / Type B): selD (B2TKP6)
- Colwellia psychrerythraea (strain 34H / ATCC BAA-681) (Vibrio psychroerythus): selD (Q488J7)
- Cronobacter sakazakii (strain ATCC BAA-894) (Enterobacter sakazakii): selD (A7MNU8)
- Danio rerio (Zebrafish) (Brachydanio rerio): sephs1 (Q7ZW38), sephs3 (Q66I14)
- Dechloromonas aromatica (strain RCB): selD (Q47H71)
- Desulfitobacterium hafniense (strain DSM 10664 / DCB-2): selD (B8FWU2)
- Desulfitobacterium hafniense (strain Y51): selD (Q24NA9)
- Dictyostelium discoideum (Social amoeba): selD (Q94497)
- Drosophila melanogaster (Fruit fly): Sps2 (Q9VKY8)
- Enterobacter sp. (strain 638): selD (A4W9I2)
- Escherichia coli (strain K12): selD (P16456)
- Escherichia coli O139:H28 (strain E24377A / ETEC): selD (A7ZMN3)
- Escherichia coli O157:H7: selD (P66794)
- Escherichia coli O6:H1 (strain CFT073 / ATCC 700928 / UPEC): selD (P66793)
- Escherichia coli O6:K15:H31 (strain 536 / UPEC): selD (Q0TH64)
- Escherichia coli O9:H4 (strain HS): selD (A8A0V7)
- Geobacter metallireducens (strain ATCC 53774 / DSM 7210 / GS-15): selD (Q39RJ9)
- Geobacter sp. (strain M21): selD (C6E5Z5)
- Geobacter sulfurreducens (strain ATCC 51573 / DSM 12127 / PCA): selD (Q74FK1)
- Haemophilus ducreyi (strain 35000HP / ATCC 700724): selD (Q7VNG0)
- Haemophilus influenzae (strain 86-028NP): selD (Q4QNZ0)
- Haemophilus influenzae (strain ATCC 51907 / DSM 11121 / KW20 / Rd): selD (P43911)
- Haemophilus influenzae (strain PittGG): selD (A5UG02)
- Homo sapiens (Human): SEPHS1 (P49903), SEPHS2 (Q99611)
- Lachnoclostridium phytofermentans (strain ATCC 700394 / DSM 18823 / ISDg) (Clostridium phytofermentans): selD (A9KPW1)
- Leishmania major: SPS2 (Q4Q0M0)
- Methanocaldococcus jannaschii (strain ATCC 43067 / DSM 2661 / JAL-1 / JCM 10045 / NBRC 100440) (Methanococcus jannaschii): selD (P60819)
- Methanococcus maripaludis (strain DSM 14266 / JCM 13030 / NBRC 101832 / S2 / LL): selD (P60820)
- Methanopyrus kandleri (strain AV19 / DSM 6324 / JCM 9639 / NBRC 100938): selD (Q8TVM0)
- Methylocella silvestris (strain DSM 15510 / CIP 108128 / LMG 27833 / NCIMB 13906 / BL2): selD (B8ES21)
- Mus musculus (Mouse): Sephs1 (Q8BH69), Sephs2 (P97364)
- Myxococcus xanthus (strain DK1622): selD (Q1DAT6)
- Nitratidesulfovibrio vulgaris (strain ATCC 29579 / DSM 644 / CCUG 34227 / NCIMB 8303 / VKM B-1760 / Hildenborough) (Desulfovibrio vulgaris): selD (Q72CF1)
- Nitratidesulfovibrio vulgaris (strain DP4) (Desulfovibrio vulgaris): selD (A1VE87)
- Nitratidesulfovibrio vulgaris (strain DSM 19637 / Miyazaki F) (Desulfovibrio vulgaris): selD (B8DNL1)
- Nitrosomonas eutropha (strain DSM 101675 / C91 / Nm57): selD (Q0AFI6)
- Paraburkholderia xenovorans (strain LB400): selD (Q13R51)
- Pasteurella multocida (strain Pm70): selD (Q9CMM8)
- Pelobacter propionicus (strain DSM 2379 / NBRC 103807 / OttBd1): selD (A1APP9)
- Peptoclostridium acidaminophilum (Eubacterium acidaminophilum): selD1 (Q9L473), selD2 (Q9L4E1)
- Photobacterium profundum (strain SS9): selD (Q6LP05)
- Photorhabdus laumondii subsp. laumondii (strain DSM 15139 / CIP 105565 / TT01) (Photorhabdus luminescens subsp. laumondii): selD (Q7N406)
- Pongo abelii (Sumatran orangutan) (Pongo pygmaeus abelii): SEPHS1 (Q5RF87)
- Porphyromonas gingivalis (strain ATCC 33277 / DSM 20709 / CIP 103683 / JCM 12257 / NCTC 11834 / 2561): selD (B2RLG7)
- Porphyromonas gingivalis (strain ATCC BAA-308 / W83): selD (Q7MU19)
- Pseudomonas aeruginosa (strain ATCC 15692 / DSM 22644 / CIP 104116 / JCM 14847 / LMG 12228 / 1C / PRS 101 / PAO1): selD (Q9I383)
- Pseudomonas putida (strain ATCC 47054 / DSM 6125 / CFBP 8728 / NCIMB 11950 / KT2440): selD (P59392)
- Pseudomonas straminea (Phytopseudomonas straminea): selD (Q9AQI4)
- Pseudomonas syringae pv. tomato (strain ATCC BAA-871 / DC3000): selD (Q889F7)
- Rhizobium meliloti (strain 1021) (Ensifer meliloti) (Sinorhizobium meliloti): selD (Q931D0)
- Salmonella typhi: selD (Q8Z6F4)
- Salmonella typhimurium (strain LT2 / SGSC1412 / ATCC 700720): selD (Q8ZPV5)
- Shewanella baltica (strain OS155 / ATCC BAA-1091): selD (A3DA84)
- Shewanella baltica (strain OS185): selD (A6WHQ5)
- Shewanella baltica (strain OS195): selD (A9KW79)
- Shewanella baltica (strain OS223): selD (B8EBM9)
- Shewanella oneidensis (strain ATCC 700550 / JCM 31522 / CIP 106686 / LMG 19005 / NCIMB 14063 / MR-1): selD (Q8EK99)
- Shewanella putrefaciens (strain CN-32 / ATCC BAA-453): selD (A4YBB9)
- Shewanella sp. (strain ANA-3): selD (A0KRK1)
- Shewanella sp. (strain MR-4): selD (Q0HNW1)
- Shewanella sp. (strain MR-7): selD (Q0I0C9)
- Shewanella sp. (strain W3-18-1): selD (A1RP94)
- Shigella boydii serotype 4 (strain Sb227): selD (Q321Q8)
- Shigella dysenteriae serotype 1 (strain Sd197): selD (Q32GA8)
- Shigella flexneri: selD (P59393)
- Shigella flexneri serotype 5b (strain 8401): selD (Q0T4X1)
- Shigella sonnei (strain Ss046): selD (Q3Z2B0)
- Sulfurimonas denitrificans (strain ATCC 33889 / DSM 1251) (Thiomicrospira denitrificans (strain ATCC 33889 / DSM 1251)): selD (Q30RE1)
- Sulfurovum sp. (strain NBC37-1): selD (A6QBB7)
- Sus scrofa (Pig): SEPHS2 (A1YIZ1)
- Treponema denticola (strain ATCC 35405 / DSM 14222 / CIP 103919 / JCM 8153 / KCTC 15104): selD (Q73JP8)
- Trichlorobacter lovleyi (strain ATCC BAA-1151 / DSM 17278 / SZ) (Geobacter lovleyi): selD (B3E7F7)
- Trypanosoma brucei brucei (strain 927/4 GUTat10.1): SPS2 (Q38A34)
- Xenopus laevis (African clawed frog): sephs1 (Q6PF47)
- Xenopus tropicalis (Western clawed frog) (Silurana tropicalis): sephs1 (Q6GL12)
- Yersinia pestis: selD (Q8ZEK1)
- Yersinia pseudotuberculosis serotype I (strain IP32953): selD (Q66AP0)

This is EC 2.7.9.3, selenide, water dikinase.
Other names: Selenide,water dikinase; Selenium donor protein; selenophosphate synthase; Selenophosphate synthetase
Class: Transferases (EC 2.-.-.-) > Transferring phosphorus-containing groups (EC 2.7.-.-) > Phosphotransferases with paired acceptors (EC 2.7.9.-)
